Pathway figure: MDA-7 interferes with tumor promoting pathways
Paper: MDA-7 results in downregulation of AKT concomitant with apoptosis and cell cycle arrest in breast cancer cells. V Valero, et al. Cancer Gene Ther. ;18(7):10.1038/cgt.2011.20. PMC3875403, F6
Text mining of the figure suggests these Homo sapiens genes: XIAP, PDK1, GSK3B, GSK3A, PTEN

Caption: MDA-7 interferes with tumor promoting pathways. (a) A model is proposed to specify the pathways modulated by MDA-7 in the ER + (MCF-7) and HER-2/neu positive (SKBr3) cells. In both cell lines, apoptotic pathways are upregulated and cell cycle arrest is induced. AKT downregulation could be responsible for both outcomes; however XIAP and PDK1 are also affected by MDA-7 and could be involved in mediating the growth inhibitory effects. (b) A model is also proposed to show the differences observed upon MDA-7 expression in the triple negative (MDA-MB-468) cells. We did not observe a cell cycle arrest associated with MDA-7 in MDA-MB-468 cells, nor did we observe any change in p27, PDK1 or XIAP (shown by an ‘x’ through these pathways). Therefore, all the activity of MDA-7 is directed towards proapoptotic effects. (c) Proteins that were detected as having a greater than twofold change in expression by reverse phase protein array analysis are shown in a heat map. Green represents an increase in expression after Ad-mda7 infection compared with control, whereas red represents a decrease. Lighter shades of red or green indicate less than a twofold change, whereas darker shades indicated a greater than fivefold change in the protein. Proteins that showed at least a twofold change in one of the cell lines tested could be grouped into the pathways leading to apoptosis (cleaved caspase 7, cleaved PARP and XIAP), AKT-mediated cell cycle arrest (GSK3β, p21, p27 and AKT) and AKT-mediated cell survival (AKT, PDK1 and PTEN). There were several proteins involved in the mammalian target of rapamycin (mTOR) pathway that were also modulated by MDA-7: pmTOR (mTOR phosphorylated at Ser 2481), estrogen receptor (ER), pTSC2 (tuberin phosphorylated at Thr1462), S6 kinase phosphorylated at Ser 240, the p70/S6Kinase complex, pAMPK (AMP-activated protein kinase phosphorylated at Thr 172) and 4E-binding protein 1 (4E-BP1) phosphorylated at Thr 37.
